Text mining of the figure suggests these Homo sapiens genes: AGT, ACE2, ACE

Caption: Angiotensinogen (AGT) produced by glial cells is transformed by renin to form Ang-I, which is then converted by ACE into Ang-II. This octapeptide can be hydrolyzed by ACE2 to form Ang-(1-7) or converted to the heptapepetide Ang-III by aminopeptidase A (APA) and further degraded to Ang-IV by aminopeptidase N (APN). ACE2 also cleaves Ang-I to Ang-(1-9), the latter being converted by ACE into Ang-(1-7). Ang-(1-7) can also be formed by neprilysin (NEP) from Ang-I or Ang-(1-9). ACE metabolizes Ang-(1-7) to the inactive peptide Ang-(1-5). The recently discovered Ang-(1-12) could originate from AGT and potentially generate Ang-II or Ang-(1-7). Ang-II acting on AT1 receptors (AT1R) can activate mitogen-activated protein kinase kinase (MAPKK), leading to enhanced p38 kinase activity, phosphorylation of ERK1/2 and increased expression of c-jun and c-fos. AT1R also ultimately increase reactive oxygen species (ROS) production via NAD(P)H oxidase (not represented here). On the other side AT2R oppose AT1R-mediated signaling. Ang-(1-7) acting on the Mas receptor may attenuate the actions of the ACE/Ang-II/AT1R pathway through inhibition of the MAPKK pathway and stimulation of nitric oxide (NO) release. In addition to Ang-II, renin binding to (Pro)renin receptors (PRR) and Ang-III binding to AT1R also trigger activation of the MAPKK-ERK1/2 signaling pathway. AT4R/IRAP activation induces c-fos expression and probable NO release.
Paper: Angiotensin converting enzyme 2 in the brain. Huijing Xia, et al. J Neurochem. ;107(6):1482-1494. PMC2667944, Fig. 1
Pathway figure: Angiotensin converting enzyme 2 in the brain
